EC 2.4.1.392: 3-O-beta-D-glucopyranosyl-beta-D-glucuronide phosphorylase

Class: Transferases (EC 2.-.-.-) > Glycosyltransferases (EC 2.4.-.-) > Hexosyltransferases (EC 2.4.1.-)
Reaction catalysed:
- a 3-O-beta-D-glucosyl-beta-D-glucuronoside + phosphate = a beta-D-glucuronoside + alpha-D-glucose 1-phosphate
Rhea reactions: a 3-O-beta-D-glucosyl-beta-D-glucuronoside + phosphate = a beta-D-glucuronoside + alpha-D-glucose 1-phosphate (RHEA:78699); 3-O-beta-D-glucosyl-D-glucuronate + phosphate = aldehydo-D-glucuronate + alpha-D-glucose 1-phosphate (RHEA:78711)
Comments:
- The enzyme, characterized from the bacterium Paenibacillus borealis, catalyzes a reversible reaction, transferring a glucosyl residue attached by a beta(1,3) linkage to a D-glucuronate residue (either free or as a part of a beta-D-glucuronide) to a free phosphate, generating alpha-D-glucopyranose 1-phosphate.

Swiss-Prot proteins (1 in 1 organisms):
- Paenibacillus borealis: PBOR_13355 (A0A089MMR2)
